eicosanoate + ATP + CoA = eicosanoyl-CoA + AMP + diphosphate
Rhea reaction RHEA:46208

Left side:
- eicosanoate [icosanoate]: CHEBI:32360; formula C20H39O2, charge -1; SMILES CCCCCCCCCCCCCCCCCCCC(=O)[O-]
- ATP [ATP(4−)]: CHEBI:30616; formula C10H12N5O13P3, charge -4; SMILES Nc1ncnc2c1ncn2[C@@H]1O[C@H](COP(=O)([O-])OP(=O)([O-])OP(=O)([O-])[O-])[C@@H](O)[C@H]1O
- CoA [coenzyme A(4−)]: CHEBI:57287; formula C21H32N7O16P3S, charge -4; SMILES CC(C)(COP(=O)([O-])OP(=O)([O-])OC[C@H]1O[C@@H](n2cnc3c(N)ncnc32)[C@H](O)[C@@H]1OP(=O)([O-])[O-])[C@@H](O)C(=O)NCCC(=O)NCCS
Right side:
- eicosanoyl-CoA [icosanoyl-CoA(4−)]: CHEBI:57380; formula C41H70N7O17P3S, charge -4; SMILES CCCCCCCCCCCCCCCCCCCC(=O)SCCNC(=O)CCNC(=O)[C@H](O)C(C)(C)COP(=O)([O-])OP(=O)([O-])OC[C@H]1O[C@@H](n2cnc3c(N)ncnc32)[C@H](O)[C@@H]1OP(=O)([O-])[O-]
- AMP [adenosine 5'-monophosphate(2−)]: CHEBI:456215; formula C10H12N5O7P, charge -2; SMILES Nc1ncnc2c1ncn2[C@@H]1O[C@H](COP(=O)([O-])[O-])[C@@H](O)[C@H]1O
- diphosphate [diphosphate(3−)]: CHEBI:33019; formula HO7P2, charge -3; SMILES O=P([O-])([O-])OP(=O)([O-])O
Reaction SMILES (left to right): CCCCCCCCCCCCCCCCCCCC(=O)[O-].NC1=NC=NC2=C1N=CN2[C@@H]1O[C@H](COP(=O)([O-])OP(=O)([O-])OP(=O)([O-])[O-])[C@@H](O)[C@H]1O.CC(C)(COP(=O)([O-])OP(=O)([O-])OC[C@H]1O[C@@H](N2C=NC3=C2N=CN=C3N)[C@H](O)[C@@H]1OP(=O)([O-])[O-])[C@@H](O)C(=O)NCCC(=O)NCCS>>CCCCCCCCCCCCCCCCCCCC(=O)SCCNC(=O)CCNC(=O)[C@H](O)C(C)(C)COP(=O)([O-])OP(=O)([O-])OC[C@H]1O[C@@H](N2C=NC3=C2N=CN=C3N)[C@H](O)[C@@H]1OP(=O)([O-])[O-].NC1=NC=NC2=C1N=CN2[C@@H]1O[C@H](COP(=O)([O-])[O-])[C@@H](O)[C@H]1O.O=P([O-])([O-])OP(=O)([O-])O
Status: approved, chemically balanced.
Gene Ontology function: GO:0004467 long-chain fatty acid-CoA ligase activity
Specific form of: a long-chain fatty acid + ATP + CoA = a long-chain fatty acyl-CoA + AMP + diphosphate (RHEA:15421)

Enzymes curated in Swiss-Prot (19 proteins, 7 organisms):
- Homo sapiens (Human): ACSL4, Long-chain-fatty-acid--CoA ligase 4 (O60488; physiological direction left-to-right; curator inference; PMID:21242590, PMID:24269233); ACSL3, Fatty acid CoA ligase Acsl3 (O95573; physiological direction left-to-right; by similarity); ACSL1, Long-chain-fatty-acid--CoA ligase 1 (P33121; physiological direction left-to-right; curator inference; PMID:21242590, PMID:24269233); ACSBG1, Long-chain-fatty-acid--CoA ligase ACSBG1 (Q96GR2; physiological direction left-to-right; curator inference; PMID:12975357); SLC27A5, Long-chain fatty acid transport protein 5 (Q9Y2P5; physiological direction left-to-right; experimental; PMID:10479480)
- Rattus norvegicus (Rat): Acsl4, Long-chain-fatty-acid--CoA ligase 4 (O35547; physiological direction left-to-right; experimental; PMID:9096315); Acsl1, Long-chain-fatty-acid--CoA ligase 1 (P18163; physiological direction left-to-right; by similarity); Acsl3, Fatty acid CoA ligase Acsl3 (Q63151; physiological direction left-to-right; experimental; PMID:8663269); Acsbg1, Long-chain-fatty-acid--CoA ligase ACSBG1 (Q924N5; physiological direction left-to-right; by similarity); Slc27a5, Long-chain fatty acid transport protein 5 (Q9ES38; physiological direction left-to-right; by similarity)
- Bos taurus (Bovine): ACSBG1, Long-chain-fatty-acid--CoA ligase ACSBG1 (Q2KHW5; physiological direction left-to-right; by similarity)
- Cavia porcellus (Guinea pig): ACSL1, Long-chain-fatty-acid--CoA ligase 1 (Q9JID6; physiological direction left-to-right; by similarity)
- Macaca fascicularis (Crab-eating macaque) (Cynomolgus monkey): ACSBG1, Long-chain-fatty-acid--CoA ligase ACSBG1 (Q4R4P9; physiological direction left-to-right; by similarity)
- Mus musculus (Mouse): Acsl1, Long-chain-fatty-acid--CoA ligase 1 (P41216; physiological direction left-to-right; curator inference; PMID:21245374); Slc27a5, Long-chain fatty acid transport protein 5 (Q4LDG0; physiological direction left-to-right; by similarity); Acsbg1, Long-chain-fatty-acid--CoA ligase ACSBG1 (Q99PU5; physiological direction left-to-right; by similarity); Acsl3, Fatty acid CoA ligase Acsl3 (Q9CZW4; physiological direction left-to-right; by similarity); Acsl4, Long-chain-fatty-acid--CoA ligase 4 (Q9QUJ7; physiological direction left-to-right; by similarity)
- Pongo abelii (Sumatran orangutan) (Pongo pygmaeus abelii): ACSL3, Fatty acid CoA ligase Acsl3 (Q5R668; physiological direction left-to-right; by similarity)

Literature: PMID:10479480
